Relations of Homo sapiens SPINK6 in Comparative Toxicogenomics Database, through Pathway Commons
Gene-to-gene relations here were derived automatically, often by joining two papers through a shared chemical. They need not mean that one gene acts on the other.

SPINK6 is affected by Arsenic [PMID 32525701]; CGP 52608 [PMID 28238834]; Lactic Acid [PMID 30851411]; N(alpha)-methyl-L-tryptophan [PMID 31054353]; avobenzone [PMID 31016361]; benzo[a]pyrene [PMID 27901495]; butanal [PMID 26079696]; hydroquinone [PMID 31256213]; sodium arsenite [PMID 25879800, 28595984, 34032870]; sodium dodecyl sulfate [PMID 31734321].
SPINK6 is in a complex with RORA.